Thermodynamics of the reactions of D-alanine 2-hydroxymethyltransferase (EC 2.1.2.7), NIST TECRDB

2-hydroxymethylserine(aq) = D-serine(aq) + formaldehyde(aq)
  Wilson E.M.; Snell E.E.; J. Biol. Chem.; 237 3171 (1962). Method: chromatography and spectrophotometry. Buffer: potassium maleate (0.0075 mol dm-3).
  - K' 0.00027, T 311.15 K, pH 7.5, rating B
2-methylserine(aq) = D-alanine(aq) + formaldehyde(aq)
  Wilson E.M.; Snell E.E.; J. Biol. Chem.; 237 3171 (1962). Method: chromatography and spectrophotometry. Buffer: potassium maleate (0.0075 mol dm-3).
  - K' 0.00027, T 311.15 K, pH 7.5, rating B
2-hydroxymethylserine(aq) + tetrahydrofolate(aq) = 5,10-methylenetetrahydrofolate(aq) + D-serine(aq) + H2O(1)
  Wilson E.M.; Snell E.E.; J. Biol. Chem.; 237 3171 (1962). Method: spectrophotometry. Buffer: phosphate (0.1 mol dm-3).
  - K' 8, T 311.15 K, pH 7.5, rating B
2-methylserine(aq) + tetrahydrofolate(aq) = 5,10-methylenetetrahydrofolate(aq) + D-alanine(aq) + H2O(l)
  Wilson E.M.; Snell E.E.; J. Biol. Chem.; 237 3171 (1962). Method: spectrophotometry. Buffer: phosphate (0.1 mol dm-3).
  - K' 3, T 311.15 K, pH 7.5, rating B